Pathway figure: CAPON-related complex proteins regulate MAPK signal pathway, synaptic function, and Hippo signal pathway
Paper: The Physiological Function of nNOS-Associated CAPON Proteins and the Roles of CAPON in Diseases. Wenshuo Xie, et al. Int J Mol Sci. 2023 Nov;24(21). PMC10647562, F3
Automatic matches of the figure's words to Homo sapiens gene names (unchecked): GRIN1, GRIN2A, GRIN2B, GRIN2C, GRIN2D, GRIN3A, GRIN3B, NOS1, NOS1AP, RASD1, MAPK1, MAPK3, MAPK11, MAPK12, MAPK13, MAPK14, MAPK8, MAPK9, MAPK10, EPHB2, CREB1, CREB3, CREB5, CREB3L1, CREB3L2, CREB3L3, CREB3L4, CREM, ATF1, ATF2, BDNF, BDNF-AS

Caption: CAPON-related complex proteins regulate MAPK signal pathway, synaptic function, and Hippo signal pathway. Both Scribble and Synapsin can directly bind with CAPON and induce downstream signals to regulate physiological functions. The nitrosylation of Dexras1 requires NO released from nNOS to regulate downstream pathways.
